Scutellaria baicalensis extract
Homo sapiens, Comparative Toxicogenomics Database, MeSH C499814

Scutellaria baicalensis extract results in decreased expression of protein:
- CCND1, KLK3 (PMID 17516867)

Scutellaria baicalensis extract results in decreased activity of protein:
- PTGS2 (PMID 17516867)

Interactions in context:
- Scutellaria baicalensis extract results in decreased expression of and results in decreased activity of CDK1 protein (PMID 17516867)
